Transport, Outer Membrane in Escherichia coli O157:H7 str. Sakai
Subsystem of iECs_1301, a genome-scale metabolic model of Escherichia coli O157:H7 str. Sakai. It holds 46 reactions and 24 genes.

1. 1,4-alpha-D-glucan transport via diffusion (extracellular to periplasm) irreversible, EC 2.4.1.161
   1,4-alpha-D-glucan [extracellular space] -> 1,4-alpha-D-glucan [periplasm]
   Genes: ECs5019
   MetaNetX MNXR94694

2. N-acetylneuraminate transport via diffusion (extracellular to periplasm)
   N-Acetylneuraminate [extracellular space] <-> N-Acetylneuraminate [periplasm]
   Genes: ECs5270 or ECs1012 or ECs3104
   Rhea 28994, 28993; MetaNetX MNXR95292

3. Adenosine transport via diffusion (extracellular to periplasm)
   Adenosine [extracellular space] <-> Adenosine [periplasm]
   Genes: ECs0464
   MetaNetX MNXR95460

4. Adenosylcobalimin transport via ton system (extermal)
   Adenosylcobalamin [extracellular space] + H+ [periplasm] -> Adenosylcobalamin [periplasm] + H+ [cytosol]
   Genes: ECs4897 and (ECs1752 and ECs3889 and ECs3890)
   MetaNetX MNXR95472

5. Aerobactin secretion (to extracellular)
   Aerobactin minus Fe3 [periplasm] + H+ [periplasm] -> Aerobactin minus Fe3 [extracellular space] + H+ [cytosol]
   MetaNetX MNXR95929

6. Aerobactin transport via ton system (extracellular)
   Aerobactin [extracellular space] + H+ [periplasm] -> Aerobactin [periplasm] + H+ [cytosol]
   MetaNetX MNXR95930

7. Cobinamide transport via ton system (extermal)
   Cobinamide [extracellular space] + H+ [periplasm] -> Cobinamide [periplasm] + H+ [cytosol]
   Genes: ECs4897 and (ECs1752 and ECs3889 and ECs3890)
   MetaNetX MNXR96468

8. Cob(1)alamin transport via ton system (extermal)
   Cob(I)alamin [extracellular space] + H+ [periplasm] -> Cob(I)alamin [periplasm] + H+ [cytosol]
   Genes: ECs4897 and (ECs1752 and ECs3889 and ECs3890)
   MetaNetX MNXR96472

9. Chloramphenicol transport via TolC system
   Chloramphenicol [periplasm] + H+ [periplasm] -> Chloramphenicol [extracellular space] + H+ [cytosol]
   Genes: ECs0516 and ECs3332 and ECs3923
   MetaNetX MNXR96809

10. Coprogen transport via ton system (extracellular)
   Coprogen [extracellular space] + H+ [periplasm] -> Coprogen [periplasm] + H+ [cytosol]
   Genes: ECs1480 and (ECs1752 and ECs3889 and ECs3890)
   MetaNetX MNXR96875

11. Deoxyadenosine transport via diffusion (extracellular to periplasm)
   Deoxyadenosine [extracellular space] <-> Deoxyadenosine [periplasm]
   Genes: ECs0464
   MetaNetX MNXR97081

12. Copper transport out via proton antiport
   Cu+ [cytosol] + H+ [extracellular space] -> Cu+ [extracellular space] + H+ [cytosol]
   Genes: ECs0610 and ECs0611 and ECs0612 and ECs0613
   MetaNetX MNXR96953

13. Deoxycytidine transport via diffusion (extracellular to periplasm)
   Deoxycytidine [extracellular space] <-> Deoxycytidine [periplasm]
   Genes: ECs0464
   MetaNetX MNXR97208

14. Fatty acid (dodecanoate) transport via facilitated irreversible diffusion (extracellular to periplasm)
   Dodecanoate (n-C12:0) [extracellular space] -> Dodecanoate (n-C12:0) [periplasm]
   Genes: ECs3227
   MetaNetX MNXR97211

15. Deoxyuridine transport via diffusion (extracellular to periplasm)
   Deoxyuridine [extracellular space] <-> Deoxyuridine [periplasm]
   Genes: ECs0464
   MetaNetX MNXR97819

16. Doxorubicin transport via TolC system
   Doxorubicin [periplasm] + H+ [periplasm] -> Doxorubicin [extracellular space] + H+ [cytosol]
   Genes: ECs0516 and ECs3332 and ECs3923
   MetaNetX MNXR97761

17. Ferric 2,3-dihydroxybenzoylserine transport via ton system (extracellular)
   Ferric 2,3-dihydroxybenzoylserine [extracellular space] + H+ [periplasm] -> Ferric 2,3-dihydroxybenzoylserine [periplasm] + H+ [cytosol]
   Genes: (ECs0883 and (ECs1752 and ECs3889 and ECs3890)) or (ECs3047 and (ECs1752 and ECs3889 and ECs3890))
   MetaNetX MNXR99512

18. Fe(III)hydroxamine transport via ton system (extracellular)
   Fe(III)hydroxamate [extracellular space] + H+ [periplasm] -> Fe(III)hydroxamate [periplasm] + H+ [cytosol]
   Genes: ECs0154 and (ECs1752 and ECs3889 and ECs3890)
   MetaNetX MNXR99521

19. Ferrichrome transport via ton system (extracellular)
   Ferrichrome [extracellular space] + H+ [periplasm] -> Ferrichrome [periplasm] + H+ [cytosol]
   Genes: ECs0154 and (ECs1752 and ECs3889 and ECs3890)
   MetaNetX MNXR99537

20. Fe-enterobactin transport via ton system (extracellular)
   Fe-enterobactin [extracellular space] + H+ [periplasm] -> Fe-enterobactin [periplasm] + H+ [cytosol]
   Genes: ECs0623 and (ECs1752 and ECs3889 and ECs3890)
   MetaNetX MNXR99549

21. Fusidic acid transport via TolC system
   Fusidic acid [periplasm] + H+ [periplasm] -> Fusidic acid [extracellular space] + H+ [cytosol]
   Genes: ECs0516 and ECs3332 and ECs3923
   MetaNetX MNXR99718

22. Ferroxamine transport via ton system (extracellular)
   Generic ferrioxamine-Fe-III [extracellular space] + H+ [periplasm] -> Generic ferrioxamine-Fe-III [periplasm] + H+ [cytosol]
   Genes: ECs0154 and (ECs1752 and ECs3889 and ECs3890)
   MetaNetX MNXR143102

23. Glucose transport via diffusion (extracellular to periplasm)
   D-Glucose [extracellular space] -> D-Glucose [periplasm]
   Genes: ECs5019
   MetaNetX MNXR100188

24. Hexadecanoate transport via facilitated irreversible diffusion (extracellular to periplasm)
   Hexadecanoate (n-C16:0) [extracellular space] -> Hexadecanoate (n-C16:0) [periplasm]
   Genes: ECs3227
   Rhea 45257, 45256; MetaNetX MNXR99101

25. Hexadecenoate transport via facilitated irreversible diffusion (extracellular to periplasm)
   Hexadecenoate (n-C16:1) [extracellular space] -> Hexadecenoate (n-C16:1) [periplasm]
   Genes: ECs3227
   MetaNetX MNXR99102

26. Guanine transport via diffusion (extracellular to periplasm)
   Guanine [extracellular space] <-> Guanine [periplasm]
   Genes: ECs0464
   MetaNetX MNXR100465

27. Inosine transport via diffusion (extracellular to periplasm)
   Inosine [extracellular space] <-> Inosine [periplasm]
   Genes: ECs0464
   MetaNetX MNXR100849

28. Maltohexaose transport via diffusion (extracellular to periplasm) irreversible
   Maltohexaose [extracellular space] -> Maltohexaose [periplasm]
   Genes: ECs5019
   MetaNetX MNXR101354

29. MaltopentaoseMaltotriose transport via diffusion (extracellular to periplasm) irreversible
   Maltopentaose [extracellular space] -> Maltopentaose [periplasm]
   Genes: ECs5019
   MetaNetX MNXR101356

30. Maltotriose transport via diffusion (extracellular to periplasm) irreversible
   Maltotriose [extracellular space] -> Maltotriose [periplasm]
   Genes: ECs5019
   MetaNetX MNXR101359

31. MaltotetraoseMaltotriose transport via diffusion (extracellular to periplasm) irreversible
   Maltotetraose [extracellular space] -> Maltotetraose [periplasm]
   Genes: ECs5019
   MetaNetX MNXR101361

32. MaltoseMaltotriose transport via diffusion (extracellular to periplasm) irreversible
   Maltose [extracellular space] -> Maltose [periplasm]
   Genes: ECs5019
   Rhea 33173, 33172; MetaNetX MNXR101364

33. Minocycline transport via TolC system
   H+ [periplasm] + Minocycline [periplasm] -> H+ [cytosol] + Minocycline [extracellular space]
   Genes: ECs0516 and ECs3332 and ECs3923
   MetaNetX MNXR101583

34. Myo-inositol phosphate transport via diffusion (extracellular to periplasm)
   Myo-Inositol hexakisphosphate [extracellular space] -> Myo-Inositol hexakisphosphate [periplasm]
   MetaNetX MNXR101585

35. Octadecanoate transport via facilitated irreversible diffusion (extracellular to periplasm)
   Octadecanoate (n-C18:0) [extracellular space] -> Octadecanoate (n-C18:0) [periplasm]
   Genes: ECs3227
   Rhea 39807, 39808; MetaNetX MNXR99109

36. Octadecenoate (n-C18:1) transport via facilitated irreversible diffusion (extracellular to periplasm)
   Octadecenoate (n-C18:1) [extracellular space] -> Octadecenoate (n-C18:1) [periplasm]
   Genes: ECs3227
   Rhea 33658, 33655; MetaNetX MNXR99110

37. Protoheme transport irreversible out via diffusion (periplasm to extracellular)
   Protoheme [periplasm] -> Protoheme [extracellular space]
   MetaNetX MNXR102625

38. Tetracycline transport via TolC system
   H+ [periplasm] + Tetracycline [periplasm] -> H+ [cytosol] + Tetracycline [extracellular space]
   Genes: ECs0516 and ECs3332 and ECs3923
   MetaNetX MNXR104977

39. Tetradecanoate transport via facilitated irreversible diffusion (extracellular to periplasm)
   Tetradecanoate (n-C14:0) [extracellular space] -> Tetradecanoate (n-C14:0) [periplasm]
   Genes: ECs3227
   MetaNetX MNXR99092

40. Tetradecenoate transport via facilitated irreversible diffusion (extracellular to periplasm)
   Tetradecenoate (n-C14:1) [extracellular space] -> Tetradecenoate (n-C14:1) [periplasm]
   Genes: ECs3227
   MetaNetX MNXR99096

41. Uridine transport via diffusion (extracellular to periplasm)
   Uridine [extracellular space] <-> Uridine [periplasm]
   Genes: ECs0464
   MetaNetX MNXR105165

42. 4-hydroxyphenylacetate transport via diffusion (extracellular to periplasm)
   4-Hydroxyphenylacetate [extracellular space] <-> 4-Hydroxyphenylacetate [periplasm]
   Genes: ECs0268 or ECs1012 or ompN or ECs3104
   MetaNetX MNXR95054

43. Novobiocin transport via diffusion (extracellular to periplasm)
   Novobiocin [extracellular space] <-> Novobiocin [periplasm]
   Genes: none (spontaneous)
   Rhea 35178, 35176; MetaNetX MNXR102008

44. Novobiocin transport via TolC system
   H+ [periplasm] + Novobiocin [periplasm] -> H+ [cytosol] + Novobiocin [extracellular space]
   Genes: ECs0516 and ECs3332 and ECs3923
   MetaNetX MNXR102009

45. Rifampin transport via diffusion (extracellular to periplasm)
   Rifampin [extracellular space] <-> Rifampin [periplasm]
   Genes: none (spontaneous)
   Rhea 35234, 35231; MetaNetX MNXR104014

46. Rifampin transport via TolC system
   H+ [periplasm] + Rifampin [periplasm] -> H+ [cytosol] + Rifampin [extracellular space]
   Genes: ECs0516 and ECs3332 and ECs3923
   MetaNetX MNXR104015

Genes: ECs5019, ECs5270, ECs1012, ECs3104, ECs0464, ECs4897, ECs1752, ECs3889, ECs3890, ECs0516, ECs3332, ECs3923, ECs1480, ECs0610, ECs0611, ECs0612, ECs0613, ECs3227, ECs0883, ECs3047, ECs0154, ECs0623, ECs0268, ompN